Reaction: H+ + NADPH + dTDP-4-oxo-2,6-dideoxy-D-glucose <-> NADP+ + dTDP-L-olivose (SABIO-RK)